fenvalerate
Syncerus, Comparative Toxicogenomics Database, MeSH C017690

Fenvalerate results in decreased activity of protein:
- ACHE (PMID 2365420)
